Caption: The effects of endocrine therapies (SERDs, SERMs, and AIs) and CDK 4/6 inhibitors on the ER pathway and gene transcription. SERDs block ER function by binding to the complex, resulting in degradation of the ER, SERMs prevent ER function by binding to ER to inactivate the complex, while aromatase inhibitors block ER function by inhibiting the synthesis of estradiol. CDK4/6 inhibitors prevent cell cycle progression by blocking the formation of CDK4/6 and cyclin D complex, which leads to the inhibition of gene transcription.
Paper: Therapeutic Potential for Targeting Autophagy in ER+ Breast Cancer. Ryan M. Finnegan, et al. Cancers (Basel). 2022 Sep;14(17):4289. PMC9454809, F2
Pathway figure: Therapeutic Potential for Targeting Autophagy in ER+ Breast Cancer
